Organism: Sorangium cellulosum (strain So ce56) (Polyangium cellulosum (strain So ce56))

Sub-pathway: malonyl-CoA from acetyl-CoA
Step 1 of 1: Acetyl-coenzyme A carboxylase carboxyl transferase subunit alpha, gene accA (sce7615), UniProt A9F596, EC 2.1.3.15
  N(6)-carboxybiotinyl-L-lysyl-[protein] + acetyl-CoA = N(6)-biotinyl-L-lysyl-[protein] + malonyl-CoA [RHEA:54728]
  Location: Cytoplasm
  Evidence for the pathway: by sequence model
Step 1 of 1: Acetyl-coenzyme A carboxylase carboxyl transferase subunit beta, gene accD (sce5786), UniProt A9G853, EC 2.1.3.15
  N(6)-carboxybiotinyl-L-lysyl-[protein] + acetyl-CoA = N(6)-biotinyl-L-lysyl-[protein] + malonyl-CoA [RHEA:54728]
  Cofactors: Zn(2+)
  Location: Cytoplasm
  Function: Component of the acetyl coenzyme A carboxylase (ACC) complex. Biotin carboxylase (BC) catalyzes the carboxylation of biotin on its carrier protein (BCCP) and then the CO(2) group is transferred by the transcarboxylase to acetyl-CoA to form malonyl-CoA.
  Evidence for the pathway: by sequence model

Pathway: malonyl-CoA biosynthesis (lipid metabolism) in Sorangium cellulosum (strain So ce56) (Polyangium cellulosum (strain So ce56)).
